Pathway: gluconeogenesis
Organism: Streptococcus suis (strain 98HAH33)

Class: Carbohydrate biosynthesis

Member: Triosephosphate isomerase, gene tpiA (SSU98_0525), UniProt A4VZZ4, EC 5.3.1.1
  D-glyceraldehyde 3-phosphate = dihydroxyacetone phosphate [RHEA:18585]
  Location: Cytoplasm
  Evidence for the pathway: by sequence model
